# chemokine c
Organism: Homo sapiens
Source: ICELLNET, functional category of intercellular communication
Parent category: ligand

Members (2):
1. XCL1, XCL2